Cyclophosphamide anhydrous (cpd04950) in ModelSEED biochemistry

formula C7H15Cl2N2O2P, charge 0, mass 260.0; SMILES O=P1(N(CCCl)CCCl)NCCCO1; InChIKey CMSMOCZEIVJLDB-UHFFFAOYSA-N

Synonyms: C07888

KEGG C07888

Consumed in:
- NADPH + O2 + H+ + Cyclophosphamide anhydrous => H2O + NADP + 4-Hydroxycyclophosphamide (rxn11803, EC 1.14.14.1)
- Cyclophosphamide anhydrous => 2-Chloroethanal + 3-Dechloroethylifosfamide (rxn11804, EC 1.14.14.1)